A KEGG ortholog group

## Functional classification
* KEGG Orthology (KO) > Brite Hierarchies > Protein families: signaling and cellular processes > Domain-containing proteins not elsewhere classified
* Domain-containing proteins not elsewhere classified > EGF-like domain-containing proteins > hEGF domain-containing proteins

The ortholog described above: protein delta homolog 1
KEGG ortholog K24461
Symbol: DLK1

## Genes in model organisms
* Homo sapiens (human): DLK1
* Mus musculus (house mouse): Dlk1
* Rattus norvegicus (rat): Dlk1
* Danio rerio (zebrafish): dlk1

## References
* Laborda J et al. dlk, a putative mammalian homeotic gene differentially expressed in small cell lung carcinoma and neuroendocrine tumor cell line. J Biol Chem 268:3817-20 (1993) PMID:8095043
